Cellular pathways affected by genes significantly mutated in ALL
New Challenges in Targeting Signaling Pathways in Acute Lymphoblastic Leukemia by NGS Approaches: An Update. Adrián Montaño, et al. Cancers (Basel). 2018 Apr;10(4):110. PMC5923365, F1

Cellular pathways affected by genes significantly mutated in ALL. Asterisks show the genes that are mutated in each cellular program and the biological effect of these mutations on the pathway (Green: activation mutation; Red: inactivating mutation).

Candidate Homo sapiens genes, from OCR of the figure and alias matching: FLT3, GRB2, PTPN11, CBL, BRAF, ARAF, EGFR, SH2B3, MDM2, MTOR, ATM, TSC2, CTNNB1, PTEN
